A drug

## Properties
- Formula: C12H17NO3. HBr
- Exact mass: 303.0470
- Mol weight: 304.18

## Efficacy
- Bronchodilator, beta2-Adrenergic receptor agonist

## Targets
- ADRB2

## Pathways of the targets
- cAMP signaling pathway (hsa04024)
- Neuroactive ligand-receptor interaction (hsa04080)

## Interactions
- Drug interaction

## Class
- Cardiovascular agent
- DG01456  Adrenergic receptor agonist
- DG01455  beta-Adrenergic receptor agonist
- DG01452  beta2-Adrenergic receptor agonist
- DG01951  Catecholamine adrenergic receptor agonist

This drug is Rimiterol hydrobromide (USAN).
KEGG drug D05730

## Classification
- Anatomical Therapeutic Chemical (ATC) classification > R RESPIRATORY SYSTEM > R03 DRUGS FOR OBSTRUCTIVE AIRWAY DISEASES > R03A ADRENERGICS, INHALANTS > R03AC Selective beta-2-adrenoreceptor agonists > R03AC05 Rimiterol
- Drug groups > Cardiovascular agent > DG01456  Adrenergic receptor agonist > DG01455  beta-Adrenergic receptor agonist > DG01452  beta2-Adrenergic receptor agonist
- Drug groups > Cardiovascular agent > DG01951  Catecholamine adrenergic receptor agonist
- Target-based classification of drugs > G Protein-coupled receptors > Rhodopsin family > Adrenaline > ADRB2

## Comment
- Catecholamine derivative
- ATC code: R03AC05

## Cross-references
- CAS: 31842-61-2
- PubChem: 47207391
- LigandBox: D05730
- NIKKAJI: J280.817J
